MNXR158191: D-histidine Aminobutyril acid transfer

Reaction: Histidine D + S-adenosyl-L-methionine = Staphylopine intermediate + S-methyl-5'-thioadenosine
Not balanced or not checked.

The same reaction in each source database:
- BiGG HISDAMET (D-histidine Aminobutyril acid transfer): 5-Methylthioadenosine + Staphylopine intermediate = S-Adenosyl-L-methionine + Histidine D
